MNXR119792: acyl-lipid (n+3)-(Z)-desaturase (ferredoxin)

Reaction: 2 a reduced ferredoxin [iron-sulfur] cluster + a (9Z)-octadecenoyl-containing glycerolipid + O2 = 2 an oxidized ferredoxin [iron-sulfur] cluster + Linoleoyl-[glycerolipid] + 2 H2O
Not balanced or not checked.
Compounds:
- a reduced ferredoxin [iron-sulfur] cluster (MNXM169; metacycM:Reduced-ferredoxins), Fe2S2*8, charge 1, SMILES [*][*][Fe+2]1([*][*])[S-2][Fe+3]([*][*])([*][*])[S-2]1
- a (9Z)-octadecenoyl-containing glycerolipid (MNXM65474; chebi:88240), C18H33O*, charge 0, SMILES [*]C(=O)CCCCCCC/C=C\CCCCCCCC
- O2 (MNXM735438; chebi:15379), O2, charge 0, SMILES O=O
- an oxidized ferredoxin [iron-sulfur] cluster (MNXM178; metacycM:Oxidized-ferredoxins), Fe2S2*8, charge 2, SMILES [*][*][Fe+3]1([*][*])[S-2][Fe+3]([*][*])([*][*])[S-2]1
- Linoleoyl-[glycerolipid] (MNXM8846; keggC:C21529), C18H31O*, charge 0, SMILES [*]C(=O)CCCCCCC/C=C\C/C=C\CCCCC
- H2O (WATER; mnx:WATER), H2O, charge 0, SMILES [H]O[H]
EC numbers: 1.14.19.23 (acyl-lipid (n+3)-(Z)-desaturase (ferredoxin))

The same reaction in each source database:
- MetaCyc RXN-16036: a [glycerolipid]-oleate + 2 a reduced ferredoxin [iron-sulfur] cluster + dioxygen + 2 H+ => a [glycerolipid]-linoleate + 2 an oxidized ferredoxin [iron-sulfur] cluster + 2 H2O
